TRNA-queuosine biosynthesis in Caldanaerobacter subterraneus subsp. tengcongensis (strain DSM 15242 / JCM 11007 / NBRC 100824 / MB4) (Thermoanaerobacter tengcongensis)

Class: tRNA modification

Member: S-adenosylmethionine:tRNA ribosyltransferase-isomerase, gene queA (TTE1182), UniProt Q8RAN0, EC 2.4.99.17
  7-aminomethyl-7-carbaguanosine(34) in tRNA + S-adenosyl-L-methionine = epoxyqueuosine(34) in tRNA + adenine + L-methionine + 2 H(+) [RHEA:32155]
  Location: Cytoplasm
  Evidence for the pathway: by sequence model
Member: NADPH-dependent 7-cyano-7-deazaguanine reductase, gene queF (TTE1563), UniProt Q8R9P3, EC 1.7.1.13
  7-aminomethyl-7-carbaguanine + 2 NADP(+) = 7-cyano-7-carbaguanine + 2 NADPH + 3 H(+) [RHEA:13409]
  Location: Cytoplasm
  Function: Catalyzes the NADPH-dependent reduction of 7-cyano-7-deazaguanine (preQ0) to 7-aminomethyl-7-deazaguanine (preQ1).
  Evidence for the pathway: by sequence model
Member: Queuine tRNA-ribosyltransferase, gene tgt (TTE1183), UniProt Q8RAM9, EC 2.4.2.29
  7-aminomethyl-7-carbaguanine + guanosine(34) in tRNA = 7-aminomethyl-7-carbaguanosine(34) in tRNA + guanine [RHEA:24104]
  Cofactors: Zn(2+)
  Evidence for the pathway: by sequence model
